A comparative analysis of inhibitors of the glycolysis pathway in breast and ovarian cancer cell line models
A comparative analysis of inhibitors of the glycolysis pathway in breast and ovarian cancer cell line models. Chrysi Xintaropoulou, et al. Oncotarget. 2015 Sep 22;6(28):25677-25695. PMC4694858, F1

One molecule of glucose is catabolised to two molecules of pyruvate releasing two ATP molecules. Glucose is transported into the cell by the glucose transporter (GLUT) family of molecules and, once inside the cell, is phosphorylated to glucose-6-phosphate (G6P) by hexokinase. After conversion of G6P to fructose-6-phosphate, a second phosphate group is added to fructose-6-phosphate by 6-phosphofructo-1-kinase (PFK1). Several more enzyme reactions eventually produce pyruvate. In normal tissues under aerobic conditions, pyruvate is directed into the mitochondrion by pyruvate dehydrogenase (PDH). Under anaerobic conditions, pyruvate is converted to lactate by lactate dehydrogenase (LDH) and this is also facilitated by the increased activity of pyruvate dehydrogenase kinase 1 (PDHK1), which blocks PDH activity. In malignant cells, this conversion of pyruvate to lactate occurs even under aerobic conditions and has been denoted the Warburg effect.
